cis-Citral
KEGG compound C09847
Also called: Neral

## Properties
  Formula: C10H16O
  Exact mass: 152.1201
  Mol weight: 152.23

## Reactions
  Nerol + NADP+ <=> cis-Citral + NADPH + H+ (R08083, EC 1.1.1.183)
  cis-Citral <=> Geranial (R08099)
  Geranyl diphosphate <=> cis-Citral (R08394)

## Pathways
  Pinene, camphor and geraniol degradation (map00907)
  Biosynthesis of terpenoids and steroids (map01062)
  Biosynthesis of secondary metabolites (map01110)
  Microbial metabolism in diverse environments (map01120)

## Classification
  Lipids > PR  Prenol lipids > PR01 Isoprenoids > PR0102 C10 isoprenoids (monoterpenes) > PR010201 Acyclic monoterpenoids
  Phytochemical compounds > Terpenoids > Monoterpenoids (C10) > Linear monoterpenes

## Cross-references
  CAS: 106-26-3
  PubChem: 12034
  ChEBI: 29020
  LIPIDMAPS: LMPR0102010006
  KNApSAcK: C00003036
  NIKKAJI: J3.242E
